One subsystem of iNJ661, a genome-scale metabolic model of Mycobacterium tuberculosis H37Rv: 19 reactions and 18 genes.

1. L-Phenylalanine carboxy-lyase, EC 4.1.1.53, 4.1.1.28
   H+ + L-Phenylalanine → CO2 + Phenethylamine  (cytosol)
   Genes: Rv2531c

2. Phenethylamine oxidase, EC 1.4.3.4, 1.4.3.22, 1.4.3.21, 1.4.3.6
   H2O + O2 + Phenethylamine → Hydrogen peroxide + Ammonium + Phenylacetaldehyde  (cytosol)

3. Aldehyde dehydrogenase (phenylacetaldehyde, NAD), EC 1.2.1.5, 1.2.1.39
   H2O + NAD+ + Phenylacetaldehyde → 2 H+ + NADH + Phenylacetic acid  (cytosol)
   Genes: aldC [Rv2858c]

4. Indole-3-glycerol-phosphate synthase, EC 4.1.1.48
   1-(2-Carboxyphenylamino)-1-deoxy-D-ribulose 5-phosphate + H+ → C'-(3-Indolyl)-glycerol 3-phosphate + CO2 + H2O  (cytosol)
   Genes: trpC [Rv1611]

5. Tryptophan synthase (indoleglycerol phosphate), EC 4.1.2.8, 4.2.1.20
   C'-(3-Indolyl)-glycerol 3-phosphate → Glyceraldehyde 3-phosphate + Indole  (cytosol)
   Genes: trpA [Rv1613] and trpB [Rv1612]

6. Tryptophan synthase (indole), EC 4.2.1.122, 4.2.1.20
   Indole + L-Serine → H2O + L-Tryptophan  (cytosol)
   Genes: trpA [Rv1613] and trpB [Rv1612]

7. Tryptophan synthase (indoleglycerol phosphate), EC 4.2.1.20
   C'-(3-Indolyl)-glycerol 3-phosphate + L-Serine → Glyceraldehyde 3-phosphate + H2O + L-Tryptophan  (cytosol)
   Genes: trpA [Rv1613] and trpB [Rv1612]

8. 3-deoxy-D-arabino-heptulosonate 7-phosphate synthetase, EC 2.5.1.54
   D-Erythrose 4-phosphate + H2O + Phosphoenolpyruvate → 2-Dehydro-3-deoxy-D-arabino-heptonate 7-phosphate + Phosphate  (cytosol)
   Genes: aroG [Rv2178c]

9. 3-dehydroquinate synthase, EC 4.2.3.4
   2-Dehydro-3-deoxy-D-arabino-heptonate 7-phosphate → 3-Dehydroquinate + Phosphate  (cytosol)
   Genes: aroB [Rv2538c]

10. 3-dehydroquinate dehydratase, irreversible, EC 4.2.1.10
   3-Dehydroquinate ⇌ 3-Dehydroshikimate + H2O  (cytosol)
   Genes: aroD [Rv2537c]

11. Shikimate dehydrogenase, EC 1.1.1.25, 1.1.1.282
   3-Dehydroshikimate + H+ + NADPH ⇌ NADP+ + Shikimate  (cytosol)
   Genes: aroE [Rv2552c]

12. Shikimate kinase, EC 2.7.1.71
   ATP + Shikimate → ADP + H+ + Shikimate 5-phosphate  (cytosol)
   Genes: aroK [Rv2539c]

13. 3-phosphoshikimate 1-carboxyvinyltransferase, EC 2.5.1.19
   Phosphoenolpyruvate + Shikimate 5-phosphate ⇌ 5-O-(1-Carboxyvinyl)-3-phosphoshikimate + Phosphate  (cytosol)
   Genes: aroA [Rv3227]

14. Chorismate synthase, EC 4.2.3.5
   5-O-(1-Carboxyvinyl)-3-phosphoshikimate → Chorismate + Phosphate  (cytosol)
   Genes: aroF [Rv2540c]

15. Chorismate mutase, EC 5.4.99.5
   Chorismate → Prephenate  (cytosol)
   Genes: Rv1885c

16. Prephenate dehydratase, EC 4.2.1.91, 4.2.1.51
   H+ + Prephenate → CO2 + H2O + Phenylpyruvate  (cytosol)
   Genes: pheA [Rv3838c]

17. Prephenate dehydrogenase, EC 1.3.1.12
   NAD+ + Prephenate → 3-(4-Hydroxyphenyl)pyruvate + CO2 + NADH  (cytosol)
   Genes: tyrA [Rv3754]

18. Anthranilate synthase, EC 4.1.3.27
   Chorismate + L-Glutamine → Anthranilate + L-Glutamate + H+ + Pyruvate  (cytosol)
   Genes: trpE [Rv1609] or Rv2859c

19. Anthranilate phosphoribosyltransferase, EC 2.4.2.18
   Anthranilate + 5-Phospho-alpha-D-ribose 1-diphosphate → Diphosphate + N-(5-Phospho-D-ribosyl)anthranilate  (cytosol)
   Genes: trpD [Rv2192c]

Genes: Rv2531c, aroA, aroK, aroE, pheA, tyrA, trpA, trpB, trpC, aroB, aroD, aroG, aroF, Rv1885c, trpE, Rv2859c, trpD, aldC

Subsystem: Phenylalanine Tyrosine Tryptophan Metabolism